Pathway figure: Response of DA metabolic pathway to Cd stress in duckweed
Paper: New Insight into the Function of Dopamine (DA) during Cd Stress in Duckweed (Lemna turionifera 5511). Wenqiao Wang, et al. Plants (Basel). 2023 May;12(10). PMC10221877, F8
Text mining of the figure suggests these Homo sapiens genes: TH, DBH, PNMT

Caption: Response of DA metabolic pathway to Cd stress in duckweed. Using normalization [log2 (FPKM+1)] and standardization (Z-score), cluster heatmaps were created to demonstrate the variations in unigene expression between the two groups. Colors ranging from red to blue denote high to low expression. The expression of the genes dictates the color of an arrow. Red and green denote increased and decreased regulation, respectively, while yellow denotes mixed regulation. The arrow’s value indicates the average change in DEGs’ expression. Abbreviations: PPP, pentose phosphate pathway; EMP, glycolysis; PEP, phosphoenolpyruvate; E4P, erythrose 4-phosphate; DAHP, 3-deoxy-d-arabino-heptulosanate-7-phosphate; DHQ, 3-dehydroquinate; DHS, 3-dehydro shikimate; SKH, shikimate; S3P, shikimate 3-phosphate; EPSP, 5-enolpyruvylshikimate 3-phosphate; CHA, chorismite; PPA, phenylpyruvic acid; L-phe, L-phenylalanine; 4-HPPA, 4-hydroxyphenylpyruvic acid; L-tyr, L-tyrosine; DQ, dopaquinone; L-NA, L-noradrenaline; DAHPS, 3-deoxy-D-arabino-heptulosonate-7-phosphate synthase; DHQS, 3-dehydroquinate synthase; DHQD, 3-dehydroquinate dehydratase; QDH, quinate dehydrogenase; SDH, shikimate dehydrogenase; SK, shikimate kinase; EPSPS, 3-phosphoshikimate 1-carboxyvinyltransferase; CS, chorismate synthase; CM, chorismate mutase; PDT, prephenate dehydratase; PDH, prephenate dehydrogenase; AST, aspartate aminotransferase; TAT, tyrosine aminotransferase; PH, phenylalanine hydroxylase; PPO, polyphenol oxidase; TH, tyrosine hydroxylase; TYDC, tyrosine decarboxylase; MH, monophenol hydroxylase; DD, dopa decarboxylase; DBH, dopamine beta-monooxygenase; PNMT, phenylethanolamine N-methyltransferase
